mitragynine
Mus musculus, Comparative Toxicogenomics Database, MeSH C001801

Mitragynine binds to protein:
- Oprd1, Oprk1, Oprm1 (PMID 27192616)

Interactions in context:
- mitragynine inhibits the reaction [Enkephalin, Ala(2)-MePhe(4)-Gly(5)- binds to and results in increased activity of OPRM1 protein] (PMID 27192616)
- mitragynine promotes the reaction [lipopolysaccharide, Escherichia coli O111 B4 results in decreased expression of PTGS1 protein] (PMID 21513785)
- mitragynine inhibits the reaction [lipopolysaccharide, Escherichia coli O111 B4 results in increased expression of PTGS2 mRNA] (PMID 21513785)
- mitragynine inhibits the reaction [lipopolysaccharide, Escherichia coli O111 B4 results in increased expression of PTGS2 protein] (PMID 21513785)
